Reaction: dipicolinate (MNXM5133) = 1,4-dihydrodipicolinate (MNXM9543)
Not balanced or not checked.
Compounds:
- dipicolinate (MNXM5133; chebi:36167), C7H3NO4, charge -2, SMILES O=C([O-])C1=CC=CC(C(=O)[O-])=N1
- 1,4-dihydrodipicolinate (MNXM9543; metacycM:CPD-5062), C7H5NO4, charge -2, SMILES O=C([O-])C1=CCC=C(C(=O)[O-])N1

The same reaction in each source database:
- ModelSEED: 1,4-dihydrodipicolinate = 3 H+ + Dipicolinate

Names: RXN-5321.c

Source identifiers: ModelSEED rxn24066
MetaNetX MNXR176877
